Type: synthetic organic, approved drug

Targets:
- Monoamine oxidase A [MAOA] (inhibitor, inhibition; pIC50 4.3; human; PMID 26536532)
- Monoamine oxidase B [MAOB] (inhibitor, inhibition; pIC50 5.7; human; PMID 26536532)
- Monoamine oxidase B [MAOB] (inhibitor, inhibition; pIC50 8.3; human; PMID 19321235)

Ligand: linezolid